MNXR200482: reaction in the MetaNetX namespace

Reaction: sphingofungin C (MNXM82559) = Sphingofungin D (MNXM82560)
Mass and charge balanced.
Compounds:
- sphingofungin C (MNXM82559; chebi:231808), C22H41NO7, charge 0, SMILES CCCCCC[C@@H](O)CCCCCC/C=C/[C@H](OC(C)=O)[C@@H](O)[C@H](O)[C@H]([NH3+])C(=O)[O-]
- Sphingofungin D (MNXM82560; chebi:187239), C22H41NO7, charge 0, SMILES CCCCCC[C@@H](O)CCCCCC/C=C/[C@H](O)[C@@H](O)[C@H](O)[C@H](NC(C)=O)C(=O)O

The same reaction in each source database:
- MetaCyc RXN-24021: sphingofungin C => sphingofungin D + H+
